MNXR167488: reaction in the MetaNetX namespace

Reaction: 1,2,3-tri-(9Z-octadecenoyl)-glycerol + H2O = (9Z)-octadecenoate + di-(9Z)-octadecenoylglycerol
Not balanced or not checked.
Compounds:
- 1,2,3-tri-(9Z-octadecenoyl)-glycerol (MNXM1107758; chebi:53753), C57H104O6, charge 0, SMILES CCCCCCCC/C=C\CCCCCCCC(=O)OCC(COC(=O)CCCCCCC/C=C\CCCCCCCC)OC(=O)CCCCCCC/C=C\CCCCCCCC
- H2O (WATER; mnx:WATER), H2O, charge 0, SMILES [H]O[H]
- (9Z)-octadecenoate (MNXM1364393; chebi:30823), C18H33O2, charge -1, SMILES CCCCCCCC/C=C\CCCCCCCC(=O)[O-]
- di-(9Z)-octadecenoylglycerol (MNXM728561; chebi:75945), C21H38O4*2, charge 0, SMILES [*]OCC(COC(=O)CCCCCCC/C=C\CCCCCCCC)O[*]

The same reaction in each source database:
- Rhea 38575: 1,2,3-tri-(9Z-octadecenoyl)-glycerol + H2O = di-(9Z)-octadecenoylglycerol + (9Z)-octadecenoate + H(+)
